Automatic matches of the figure's words to Homo sapiens gene names (unchecked): CDC42, MAPK13, MAPK8, MAPK12, MAPK9, MAPK3, MAPK1, MAPK10, MAPK11, MAPK14, TBL1XR1

Caption: cAMP signalling pathway in S. cerevisiae. Superscript text indicated number of missense (MS), sense (SE) and indel mutations in the genes.
Paper: De novo sequencing, assembly and analysis of the genome of the laboratory strain Saccharomyces cerevisiae CEN.PK113-7D, a model for modern industrial biotechnology. Jurgen F Nijkamp, et al. Microb Cell Fact. 2012;11:36-36. PMC3364882, F2
Pathway figure: cAMP signalling pathway in S
